Regulator: GRIA2
Type: protein
Organism: Homo sapiens
Identifier: P42262
Protein name: Glutamate receptor 2

Targets:
GRIA2 up-regulates Excitatory_synaptic_transmission (phenotype) (indirect). PMID 30825796
GRIA2 up-regulates Synaptic_plasticity (phenotype) (indirect). PMID 32527803
GRIA2 up-regulates the quantity of calcium(2+) (small molecule) by relocalization. PMID 29953871